MNXR114584: paromomycin-II 5'''-epimerase

Reaction: 5 H(+) + Paromomycin II = paromomycin
Mass and charge balanced.
Compounds:
- H(+) (MNXM1; mnx:PROTON), H, charge 1, SMILES [H+]
- Paromomycin II (MNXM67668; chebi:81287), C23H45N5O14, charge 0, SMILES NC[C@H]1O[C@H](O[C@H]2[C@@H](O)[C@H](O[C@@H]3[C@@H](O)[C@H](N)C[C@H](N)[C@H]3O[C@H]3O[C@H](CO)[C@@H](O)[C@H](O)[C@H]3N)O[C@@H]2CO)[C@H](N)[C@@H](O)[C@@H]1O
- paromomycin (MNXM67667; chebi:233202), C23H50N5O14, charge 5, SMILES [NH3+]C[C@@H]1O[C@H](O[C@H]2[C@@H](O)[C@H](O[C@@H]3[C@@H](O)[C@H]([NH3+])C[C@H]([NH3+])[C@H]3O[C@H]3O[C@H](CO)[C@@H](O)[C@H](O)[C@H]3[NH3+])O[C@@H]2CO)[C@H]([NH3+])[C@@H](O)[C@@H]1O
EC numbers: 5.1.3.-

The same reaction in each source database:
- KEGG R11286 (paromomycin-II 5'''-epimerase): Paromomycin II <=> Paromomycin
